PRRX2 (paired related homeobox 2)
Homo sapiens, CollecTRI2

Regulator class: DNA-binding transcription factor
Content: signed links from curated resources and from text mining of abstracts (ExTRI2); counts in brackets are statements of an increase or a decrease

Activated targets (11):
- CTNNB1 (catenin beta 1): ExTRI2; PMID 32234171
- TLR4 (toll like receptor 4): ExTRI2; PMID 27716839
- WNT5A (Wnt family member 5A): ExTRI2 (2 up, 0 down); PMID 31880857
- GCH1 (GTP cyclohydrolase 1): ExTRI2; PMID 36266731
- NOS2 (nitric oxide synthase 2): ExTRI2; PMID 27716839
- GFAP (glial fibrillary acidic protein): ExTRI2 (2 up, 0 down); PMID 37802656
- PLAT (plasminogen activator, tissue type): ExTRI2; PMID 26824226
- PSMD1 (proteasome 26S subunit, non-ATPase 1): ExTRI2; PMID 36379103
- MAPK1 (mitogen-activated protein kinase 1): ExTRI2 (2 up, 0 down); PMID 37802656
- SHH (sonic hedgehog signaling molecule): ExTRI2; PMID 11532916
- SERPINE2 (serpin family E member 2): ExTRI2; PMID 12713735

Repressed targets (8):
- CDKN1A (cyclin dependent kinase inhibitor 1A): ExTRI2; PMID 22577874
- FSHB (follicle stimulating hormone subunit beta): ExTRI2; PMID 19550106
- MAP3K5 (mitogen-activated protein kinase kinase kinase 5): ExTRI2; PMID 22356734
- MFN2 (mitofusin 2): ExTRI2 (0 up, 2 down); PMID 25359615
- PRL (prolactin): ExTRI2; PMID 26987819
- RUNX2 (RUNX family transcription factor 2): ExTRI2; PMID 20683885
- SLC2A4 (solute carrier family 2 member 4): ExTRI2; PMID 29605633
- SP7 (Sp7 transcription factor): ExTRI2; PMID 20683885

Targets with no sign in the literature, given a positive sign by the database's default rules (7):
- MMP2 (matrix metallopeptidase 2): ExTRI2; PMID 12535210
- IL6 (interleukin 6): ExTRI2; PMID 34413167
- ASPN (asporin): ExTRI2; PMID 35433958
- CLOCK (clock circadian regulator): ExTRI2; PMID 31585206
- TNC (tenascin C): ExTRI2, NTNU Curated; PMID 11244566
- MFN1 (mitofusin 1): ExTRI2; PMID 25359615
- FRZB (frizzled related protein): ExTRI2; PMID 35433958
